MYLIP
Type: protein
Organism: Homo sapiens
Identifier: Q8WY64
Protein name: E3 ubiquitin-protein ligase MYLIP

Targets:
- MYLIP down-regulates the quantity of AR by ubiquitination. PMID 29707137
- MYLIP destabilizes LDLR by ubiquitination. PMID 30896554
- MYLIP destabilizes LRP8 by ubiquitination. PMID 20427281
- MYLIP destabilizes MYLIP by ubiquitination. PMID 14550572
- MYLIP destabilizes VLDLR by ubiquitination. PMID 20427281